Text mining of the figure suggests these Homo sapiens genes: MICE, APC, CD80

Caption: Proposed model for the role of CD28, CTLA-4, CD80, and the PD-1/PD-L pathway in mice after ischemic stroke. The following mechanisms of action for the various co-stimulatory molecules belonging to the B7 family are postulated. The affinity of CD80 for CTLA-4, PD-L1, and CD28 are kd = 0.4, 1.4, and 4.0 μM, respectively. Thus, at homeostatic levels, (A) PD-L1 competes with CTLA-4 for CD80 binding, thus providing in concert with MHC molecules a non-activating signal that promotes naïve T-cell survival, while simultaneously suppressing T-cell responses by outcompeting signaling through CD80/CD28. When stroke is induced in (B) WT and (C) PD-L2-/- mice, the level of CD80 expression is significantly increased, enhancing T-cell signaling through CD28 and further promoting T-cell activation resulting in an effector phenotype. However, when stroke is induced in the absence of PD-L1. (D) PD-L1-/- mice, with low CD80 expression and without PD-L1 to compete with CTLA-4, T-cell signaling results through CTLA-4. Also, MCAO-subjected PD-L1-/- mice exhibit significantly higher levels of both PD-1 and PD-L2, resulting in their prominent interactions. Thus, we propose that the CD80/CTLA-4 and PD-1/PD-L2 eventually lead to a suppressor phenotype. hi high expression, lo low expression, med medium expression, CTLA-4 cytotoxic T lymphocyte-associated antigen-4, TCR T-cell receptor, MHC Major Histocompatibility complex (adapted from ).
Paper: Targeting immune co-stimulatory effects of PD-L1 and PD-L2 might represent an effective therapeutic strategy in stroke. Sheetal Bodhankar, et al. Front Cell Neurosci. 2014;8:228. PMC4127946, F9
Pathway figure: Proposed model for the role of CD28, CTLA-4, CD80, and the PD-1/PD-L pathway in mice after ischemic stroke
